Map: Cell cycle (cancer)
KEGG network variation map nt06230, Homo sapiens
Category: Disease view; Cancer signaling

Members:
- MDM2-p21-Cell cycle G1/S (N00066): CDKN2A -| MDM2 -| TP53 => CDKN1A -| (CCND+CDK4/6) -> RB1 // E2F
- Deleted p14(ARF) to p21-cell cycle G1/S (N00067): CDKN2A* // MDM2 -| TP53 => CDKN1A -| (CCND+CDK4/6) -> RB1 // E2F
- Mutation-inactivated p14(ARF) to p21-cell cycle G1/S (N00076): CDKN2A* // MDM2 -| TP53 => CDKN1A -| (CCND+CDK4/6) -> RB1 // E2F
- Amplified MDM2 to p21-cell cycle G1/S (N00068): MDM2* -| TP53 => CDKN1A -| (CCND+CDK4/6) -> RB1 // E2F
- KSHV vIRF1/3 to p21-cell cycle G1/S (N00167): (vIRF1,vIRF3) -| TP53
- KSHV LANA to p21-cell cycle G1/S (N00169): LANA -| TP53
- p16-Cell cycle G1/S (N00069): CDKN2A -| (CCND+CDK4/6) -> RB1 // E2F
- HTLV-1 Tax to p16-cell cycle G1/S (N00494): TAX -| CDKN2A
- Mutation-inactivated p16(INK4a) to p16-cell cycle G1/S (N00070): CDKN2A* // (CCND+CDK4/6) -> RB1 // E2F
- Deleted p16(INK4a) to p16-cell cycle G1/S (N00071): CDKN2A* // (CCND+CDK4/6) -> RB1 // E2F
- KSHV vCyclin to cell cycle G1/S (N00168): vCyclin -> CDK4/6 -> RB1 // E2F
- Amplified CDK4 to cell cycle G1/S (N00072): (CCND+CDK4*) -> RB1 // E2F
- Mutation-activated CDK4 to cell cycle G1/S (N00073): (CCND+CDK4*) -> RB1 // E2F
- Amplified CCND1 to cell cycle G1/S (N00275): (CCND1*+CDK4) -> RB1 // E2F
- KSHV LANA to cell cycle G1/S (N00170): LANA -> RB1 // E2F
- Loss of RB1 to cell cycle G1/S (N00074): RB1* // E2F
- Mutation-inactivated RB1 to cell cycle G1/S (N00075): RB1* // E2F
- p15-Cell cycle G1/S (N00090): (MYC+MAX) -| ZBTB17 => CDKN2B -| (CCND+CDK4/6) -> RB1 // E2F
- Amplified MYC to p15-cell cycle G1/S (N00088): (MYC*+MAX) -| ZBTB17 => CDKN2B -| (CCND+CDK4/6) -> RB1 // E2F
- HTLV-1 Tax to p15-cell cycle G1/S (N00495): TAX -| CDKN2B
- Amplified MYC to cell cycle G1/S (N00089): (MYC*+MAX) => (CCND+CDK4/6) -> RB1 // E2F
- p27-Cell cycle G1/S (N00091): (SCF+SKP2) -| CDKN1B -| ((CCNA,CCNE)+CDK2) -> RB1 // E2F
- Amplified MYC to p27-cell cycle G1/S (N00092): (MYC*+MAX) => CKS1B -> (SCF+SKP2) -| CDKN1B -| (CCNE+CDK2) -> RB1 // E2F
- Loss of CDKN1B to p27-cell cycle G1/S (N00093): CDKN1B* // (CCNE+CDK2) -> RB1 // E2F
- CDKN1B-reduced expression to p27-cell cycle G1/S (N00254): CDKN1B* // (CCNE+CDK2) -> RB1 // E2F
- Amplified CCNE to cell cycle G1/S (N00255): (CCNE*+CDK2) -> RB1 // E2F
- CHRNA7-E2F signaling pathway (N01336): ACh -> CHRNA7 -> ARRB1 -> SRC -> RAF1 -> RB1 // E2F1
- NNK/NNN to CHRNA7-E2F signaling pathway (N01337): (NNK,NNN) -> CHRNA7 -> ARRB1 -> SRC -> RAF1 -> RB1 // E2F1 => (BIRC5,XIAP,CDC6,CDC25A)
- ATR-p21-Cell cycle G2/M (N00499): (ATM,ATR) -> CHEK1 -> TP53 => CDKN1A -| (CDK1+CCNB)
- HTLV-1 Tax to p21-cell cycle G2/M (N00500): TAX -| CHEK1
- Spindle assembly checkpoint signaling (N00493): MAD1L1 -> (MAD2L1/2+BUB1B+BUB3) -| (ANAPC+CDC20) -| PTTG -| ESPL1
- HTLV-1 Tax to spindle assembly checkpoint signaling (N00222): TAX -| MAD1L1
- HTLV-1 Tax to spindle assembly checkpoint signaling (N00221): TAX -> (ANAPC+CDC20) -| PTTG -| ESPL1
